Regulon: FruR regulon
Species: Bifidobacterium gallicum DSM 20093
Database: RegPrecise 3
Biological process: Fructose utilization
Regulator family: ROK
Regulator locus tag: BIFGAL_01106
Regulog: FruR - Bifidobacteriaceae
Regulator type: Transcription factor
Size: 2 genes in 1 operons
Method: comparative genomics reconstruction; positions are relative to the first gene's start codon

Regulated operons:
Operon fruK-fruP
  Site: ATTGATTAACTGTGTTAATATAT at -211 (score 7.3)
  fruK (BIFGAL_01109): Fructokinase (EC 2.7.1.4)
  fruP (BIFGAL_01110): Predicted fructose transporter
